A drug

Properties:
  Formula: C12H18N2O7S2
  Exact mass: 366.0555
  Mol weight: 366.42

Efficacy:
  Antipsychotic, Metabotropic glutamate receptor agonist

Targets:
  GRM2
  GRM3

Pathways of the targets:
  Neuroactive ligand-receptor interaction (hsa04080)
  Glutamatergic synapse (hsa04724)

This drug is Pomaglumetad methionil (INN).
KEGG drug D10896
Also called: LY2140023

Classification:
  Target-based classification of drugs > G Protein-coupled receptors > Metabotropic glutamate receptor family > Glutamate (metabotropic) > GRM2
  Target-based classification of drugs > G Protein-coupled receptors > Metabotropic glutamate receptor family > Glutamate (metabotropic) > GRM3
  Prodrugs [br08324.html]

Comment:
  Active form of prodrug: LY404039
  Treatment of schizophrenia
  Chemical structure group: DG02201

Cross-references:
  CAS: 635318-55-7
  PubChem: 340125674
